Biogenic amine synthesis signaling pathway, whose genes were characterized by expression significantly regulated in the adrenal medulla
Transcriptome Profile of the Rat Adrenal Gland: Parenchymal and Interstitial Cells. Marianna Tyczewska, et al. Int J Mol Sci. 2023 Jun;24(11). PMC10253150, F7

Biogenic amine synthesis signaling pathway, whose genes were characterized by expression significantly regulated in the adrenal medulla. Each gene involved in the pathway is marked with a separate rectangle. If the expression of a particular gene was up-regulated, this was marked with the corresponding color in the diagram, as shown in the legend

Candidate Homo sapiens genes, from OCR of the figure and alias matching: CHAT, ACHE, HDC, DDC, GAD1, GAD2, MAOA, TPH1, DBH, AANAT, ASMT, PNMT, COMT, PAH, TH
